Ingitamig (USAN)
KEGG drug D12913

Properties:
  Formula: C7543H11634N2024O2376S52
  Exact mass: 170249.7230
  Mol weight: 170354.70
  Type: Peptide Bispecific antibody
  Sequence: (Heavy chain) EVQLLESGGG LVQPGGSLRL SCAASGFTFS DNAMGWVRQA PGKGLEWVSA ISGPGSSTYY ADSVKGRFTI SRDNSKNTLY LQMNSLRAED TAVYYCAKVL GWFDYWGQGT LVTVSSASTK GPSVFPLAPS SKSTSGGTAA LGCLVKDYFP EPVTVSWNSG ALTSGVHTFP AVLQSSGLYS LSSVVTVPSS SLGTQTYICN VNHKPSNTKV DKKVEPKSCD KTHTCPPCPA PELLGGPSVF LFPPKPKDTL MISRTPEVTC VVVDVSHEDP EVKFNWYVDG VEVHNAKTKP REEQYNSTYR VVSVLTVLHQ DWLNGKEYKC KVSNKALPAP IEKTISKAKG QPREPRVYTL PPCRDELTKN QVSLTCLVKG FYPSDIAVEW ESNGQPENNY KTTPPVLVSD GSFTLYSKLT VDKSRWQQGN VFSCSVMHEA LHNHYTQKSL SLSPGSGSGG GGSDIQMTQS PSSVSASVGD RVTITCRASQ GISSWLAWYQ QKPGKAPKLL IYAASSLQSG VPSRFSGSGS GTDFTLTISS LQPEDFATYY CQQGVSFPRT FGCGTKVEIK GGGGSGGGGS GGGGSGGGGS EVQLVESGGG LVKPGGSLRL SCAASGFTFS SYSMNWVRQA PGKCLEWVSS ISSSSSYIYY ADSVKGRFTI SRDNAKNSLY LQMNSLRAED TAVYYCARGA PMGAAAGWFD PWGQGTLVTV SS (heavy chain) EVQLLESGGG LVQPGGSLRL SCAASGFTFS DNAMGWVRQA PGKGLEWVSA ISGPGSSTYY ADSVKGRFTI SRDNSKNTLY LQMNSLRAED TAVYYCAKVL GWFDYWGQGT LVTVSSASTK GPSVFPLAPS SKSTSGGTAA LGCLVKDYFP EPVTVSWNSG ALTSGVHTFP AVLQSSGLYS LSSVVTVPSS SLGTQTYICN VNHKPSNTKV DKKVEPKSCD KTHTCPPCPA PELLGGPSVF LFPPKPKDTL MISRTPEVTC VVVDVSHEDP EVKFNWYVDG VEVHNAKTKP REEQYNSTYR VVSVLTVLHQ DWLNGKEYKC KVSNKALPAP IEKTISKAKG QPREPQVCTL PPSRDELTEN QVSLTCLVKG FYPSDIAVEW ESNGQPENNY KTTPPVLDSD GSFFLYSWLT VDKSRWQQGN VFSCSVMHEA LHNHYTQKSL SLSPG (Light chain) EIVLTQSPGT LSLSPGERAT LSCRASQSVS DEYLSWYQQK PGQAPRLLIH SASTRATGIP DRFSGSGSGT DFTLAISRLE PEDFAVYYCQ QYGYPPDFTF GQGTKVEIKR TVAAPSVFIF PPSDEQLKSG TASVVCLLNN FYPREAKVQW KVDNALQSGN SQESVTEQDS KDSTYSLSST LTLSKADYEK HKVYACEVTH QGLSSPVTKS FNRGEC (Disulfide birde: H22-H96, H143-H199, H219-L216, H225-h225, H228-h228, H260-H320, H353-h348, H366-H424, H476-H541, H553-H624, H602-H676, h22-h96, h143-h199, h219-L'216, h260-h320, h366-h424, L23-L89, L136-L196, L'23-L'89, L'136-L'196)

Efficacy:
  Antineoplastic

Targets:
  TNFRSF17 (BCMA, CD269)
  KLRK1 (CD314, NKG2D)

Pathways of the targets:
  Cytokine-cytokine receptor interaction (hsa04060)
  Natural killer cell mediated cytotoxicity (hsa04650)
  Intestinal immune network for IgA production (hsa04672)

Classification:
  Target-based classification of drugs > Signaling molecules and receptors > Cytokine receptors > Tumor necrosis factor receptors > TNFRSF17 (BCMA, CD269)
  Target-based classification of drugs > Cell surface molecules and ligands > Other cell surface molecules > CD molecules > KLRK1 (CD314, NKG2D)

Comment:
  Treatment of relapsed or refractory multiple myeloma

Cross-references:
  CAS: 2839572-09-5
  PubChem: 497621326
